A KEGG ortholog group

Functional classification:
KEGG Orthology (KO) > Brite Hierarchies > Protein families: genetic information processing > Transcription factors
Transcription factors > Eukaryotic type > Basic leucine zipper (bZIP) > AP-1(-like) components, Fungal regulators

This ortholog is AP-1-like transcription factor.
KEGG ortholog K09043
Symbol: YAP

Genes in model organisms:
Saccharomyces cerevisiae (budding yeast): YAP6, CAD1, YAP3, YAP5, YAP1, YAP7, CIN5, ARR1
Schizosaccharomyces pombe (fission yeast): pap1

References:
Moye-Rowley WS et al. Yeast YAP1 encodes a novel form of the jun family of transcriptional activator proteins. Genes Dev 3:283-92 (1989) PMID:2542125
Hirata D et al. Stress-induced transcriptional activation mediated by YAP1 and YAP2 genes that encode the Jun family of transcriptional activators in Saccharomyces cerevisiae. Mol Gen Genet 242:250-6 (1994) PMID:8107671
Lee J et al. Yap1 and Skn7 control two specialized oxidative stress response regulons in yeast. J Biol Chem 274:16040-6 (1999) doi:10.1074/jbc.274.23.16040
Fernandes L et al. Yap, a novel family of eight bZIP proteins in Saccharomyces cerevisiae with distinct biological functions. Mol Cell Biol 17:6982-93 (1997) PMID:9372930
